MNXR109405: R05229

Reaction: deacetylcephalosporin C + CO2 + succinate = 2-oxoglutarate + deacetoxycephalosporin C + O2
Mass and charge balanced.
Compounds:
- deacetylcephalosporin C (MNXM1081; chebi:58366), C14H18N3O7S, charge -1, SMILES [NH3+][C@H](CCCC(=O)N[C@@H]1C(=O)N2C(C(=O)[O-])=C(CO)CS[C@H]12)C(=O)[O-]
- CO2 (MNXM13; chebi:16526), CO2, charge 0, SMILES O=C=O
- succinate (MNXM25; chebi:30031), C4H4O4, charge -2, SMILES O=C([O-])CCC(=O)[O-]
- 2-oxoglutarate (MNXM1368744; chebi:16810), C5H4O5, charge -2, SMILES O=C([O-])CCC(=O)C(=O)[O-]
- deacetoxycephalosporin C (MNXM2012; chebi:58415), C14H18N3O6S, charge -1, SMILES CC1=C(C(=O)[O-])N2C(=O)[C@@H](NC(=O)CCC[C@@H]([NH3+])C(=O)[O-])[C@H]2SC1
- O2 (MNXM735438; chebi:15379), O2, charge 0, SMILES O=O
EC numbers: 1.14.11.26 (deacetoxycephalosporin-C hydroxylase)

The same reaction in each source database:
- KEGG R05229: Deacetylcephalosporin C + Succinate + CO2 <=> Deacetoxycephalosporin C + 2-Oxoglutarate + Oxygen
- MetaCyc 1.14.11.26-RXN: deacetoxycephalosporin C + 2-oxoglutarate + dioxygen => deacetylcephalosporin C + succinate + CO2
- Rhea 16805: deacetoxycephalosporin C + 2-oxoglutarate + O2 = deacetylcephalosporin C + succinate + CO2
- ModelSEED rxn03544 (R05229; 3'-methylcephem hydroxylase; DACS; DAOC hydroxylase; deacetoxycephalosporin C hydroxylase; deacetoxycephalosporin-C hydroxylase; deacetoxycephalosporin-C,2-oxoglutarate:oxygen oxidoreductase (3-hydroxylating); deacetylcephalosporin C synthase): CO2 + Succinate + Deacetylcephalosporin C = O2 + 2-Oxoglutarate + DAOC
